Organism: Homo sapiens
Source: TRRUST v2
Content: regulatory links found by sentence-based text mining and checked by hand

Activated targets (1):
- GATA4 (GATA binding protein 4): PMID 19479054

Repressed targets (4):
- DACT1 (dishevelled binding antagonist of beta catenin 1): PMID 19479054
- DACT2 (dishevelled binding antagonist of beta catenin 2): PMID 19479054
- DACT3 (dishevelled binding antagonist of beta catenin 3): PMID 19479054
- MEF2C (myocyte enhancer factor 2C): PMID 21261500

Targets, direction not stated (4):
- LYL1 (LYL1 basic helix-loop-helix family member): PMID 19608273
- CTNNB1 (catenin beta 1): PMID 19479054
- NPPB (natriuretic peptide B): PMID 15837525
- TBX5 (T-box transcription factor 5): PMID 15095414

Transcription factor: NKX2-5 (NK2 homeobox 5)
